Enzyme: Transferred to 1.3.4.1
EC 1.3.98.2
Class: Oxidoreductases > Acting on the CH-CH group of donors > With other, known, physiological acceptors

Comment
* Transferred entry: fumarate reductase (CoM/CoB). Now EC 1.3.4.1, fumarate reductase (CoM/CoB)

History
* EC 1.3.98.2 created 2014, deleted 2014
